Relations of Homo sapiens NKX2-1 in Comparative Toxicogenomics Database, through Pathway Commons
Pathway Commons computed the links between genes from records about chemicals. Many just mean that two genes share a chemical or a treatment in the cited papers.

NKX2-1 has its expression controlled by BMP4 [PMID 35267148]; FGF10 [PMID 35267148]; FGF7 [PMID 35267148]; NOTCH1 [PMID 23594881].
NKX2-1 is affected by 3-isobutyl-1-methyl-7H-xanthine [PMID 16997883]; 5-aza-2'-deoxycytidine [PMID 18852534, 19506552, 19524134]; 8-Br-cAMP [PMID 16997883]; BKM120 [PMID 36139627]; CHIR 99021 [PMID 35267148]; L-ascorbic acid [PMID 15083329, 16863852]; Resveratrol [PMID 23557933, 23594881]; Vitamin E [PMID 16490937]; aflatoxin B1 [PMID 27153756, 28458013]; aldehyde [PMID 25014914]; all-trans-retinoic acid [PMID 19524134, 21924320, 35267148]; all-trans-retinol [PMID 16490937]; arsenite(3-) [PMID 23974009]; benzo[a]pyrene [PMID 27901495]; butanal [PMID 26079696]; cisplatin [PMID 27392435]; dexamethasone [PMID 16997883]; mono(2-ethyl-5-oxohexyl) phthalate [PMID 34708313]; mono(5-carboxy-2-ethylpentyl) phthalate [PMID 34708313]; nitrofen [PMID 10370019, 10830305, 12194114, 15083329, 16490937, 16863852]; paracetamol [PMID 22230336, 33387578]; pentanal [PMID 26079696]; propanal [PMID 26079696]; sodium arsenite [PMID 28589171]; sotorasib [PMID 36139627].
NKX2-1 is affected by trametinib [PMID 36139627].